Pathway figure: Kynurenine pathway of tryptophan metabolism
Paper: Kynurenine metabolic balance is disrupted in the hippocampus following peripheral lipopolysaccharide challenge. Jennifer M. Parrott, et al. J Neuroinflammation. 2016;13:124. PMC4884395, F1
Candidate Homo sapiens genes, from OCR of the figure and alias matching: IL6, IL1B, IDO2, KYNU, GFAP
Candidate Mus musculus genes, from OCR of the figure and alias matching: Il6, Il1b, Ido2, Kynu, Gfap, Iba1

Caption: Kynurenine pathway of tryptophan metabolism. Tryptophan is metabolized to kynurenine by indoleamine 2,3-dioxygenase (IDO), IDO-like enzyme, IDO2, and tryptophan 2,3-dioxygenase (TDO). Tryptophan can also be metabolized by tryptophan hydroxylase (TrpH) and l-aromatic amino acid decarboxylase (L-AADC) to serotonin (5-HT) which is further broken down by monoamine oxidase (MAO) to 5-hydroxyindoleacetic acid (5-HIAA). Kynurenine can be metabolized to kynurenic acid (KA) by one of four isoforms of kynurenine aminotransferase (KAT), of which KATI and KATII are most relevant to mammals. The production of KA by KATs mainly occurs in astrocytes, cells which predominantly express glial fibrillary acidic protein (GFAP). Alternately, kynurenine can be metabolized to 3-hydroxykynurenine (3-HK) by kynurenine 3-monooxygenase (KMO). 3-HK is metabolized to 3-hydroxyanthranilic acid (3-HAA) by kynureninase (KYNU) and 3-HAA to quinolinic acid (QA) by 3-hydroxyanthranilic acid dioxygenase (HAAO). This branch of the kynurenine pathway is compartmentalized in microglia, indicated by ionized calcium-binding adapter molecule 1 (Iba1) and CD11b expression. The elevation in expression of pro-inflammatory cytokines, such as interleukin-1β (IL-1β), tumor necrosis factor α (TNFα), and interleukin-6 (IL-6), during inflammatory conditions activates glial cells. Further, IDO expression is up-regulated and flux through the neurotoxic kynurenine metabolic branch increases. Underlined targets were assessed by real-time RT-PCR to determine changes in mRNA
